Relations of Homo sapiens MADD in Comparative Toxicogenomics Database, through Pathway Commons
This database curates links between chemicals and genes. Its gene-to-gene pairs are inferred by rule, often only because both genes are linked to the same chemical, so the cited papers may not show a direct effect.

MADD has its expression controlled by INS [PMID 28628672].
MADD is affected by 17beta-estradiol [PMID 16705744, 23373633]; 2-naphthylamine [PMID 18247414]; 3-isobutyl-1-methyl-7H-xanthine [PMID 28628672]; 5-fluorouracil [PMID 34151400]; Cardanol [PMID 26694491]; FR900359 [PMID 37730182]; Nicotine [PMID 18247414]; Resveratrol [PMID 12002526]; acetylsalicylic acid [PMID 15928584]; acrolein [PMID 32699268, 32845096]; aflatoxin B1 [PMID 27153756]; all-trans-retinoic acid [PMID 15894607]; alpha-pinene [PMID 32699268]; atrazine [PMID 22378314, 25929836]; benzo[a]pyrene [PMID 18247414, 22228805, 27901495]; bisphenol A [PMID 31601247]; bisphenol F [PMID 28628672]; coumarin [PMID 35688186]; dexamethasone [PMID 28628672]; doxorubicin [PMID 29803840]; genistein [PMID 16705744]; indometacin [PMID 28628672]; ozone [PMID 32699268, 32845096]; paclitaxel [PMID 15000894]; pinostrobin [PMID 37777166].
MADD is affected by sunitinib [PMID 31533062]; urethane [PMID 28818685]; valproic acid [PMID 29154799]; volatile organic compound [PMID 32699268].